NDRG1 (N-myc downstream regulated 1)
Signalling relations curated in SPIKE. Organism: Homo sapiens.

- Upstream: TP53 activates (+) NDRG1 by transcription regulation. Automated transfer [Riley 2008, PMID 18431400]
- Interacts with: ACTB (Y2H) [PMID 17145710]; PKM (Y2H) [PMID 17145710, 17220478]; ACTG1 (IP) [PMID 17220478]; AP2M1 (Y2H) [PMID 17145710, 17220478]; CNDP2 (Y2H) [PMID 17145710, 17220478]; GTPBP3 (IP) [PMID 17220478]; FAS (IP) [PMID 17220478]; RPL24 (Y2H) [PMID 17145710]; VCP (Y2H) [PMID 17145710]; RPS20 (Y2H) [PMID 17145710]; RPS16 (Y2H) [PMID 17145710]; RPS3 (Y2H) [PMID 17145710]; RPN2 (Y2H) [PMID 17145710, 17220478]; RPS8 (Y2H) [PMID 17145710]; RPS9 (Y2H) [PMID 17145710]; RPS6 (Y2H) [PMID 17145710]; RPS26 (Y2H) [PMID 17145710]; YWHAG (Y2H) [PMID 17145710]; RPL4 (Y2H) [PMID 17145710]; RPL3 (Y2H) [PMID 17145710]; EWSR1 (Y2H) [PMID 17145710, 17220478]; ACSL3 (Y2H) [PMID 17145710]; UPF1 (Y2H) [PMID 17145710, 17220478]; ARL4D (IP) [PMID 16169070]; PSMC2 (Y2H) [PMID 17145710]
- Interacts with: PSMC3 (Y2H) [PMID 17145710]; PSMD2 (Y2H) [PMID 17145710]; PPP2R2A (Y2H) [PMID 17145710]; ILF3 (Y2H) [PMID 17145710]; MAOA (Y2H) [PMID 17145710]; FASN (Y2H) [PMID 17145710]; SLC25A6 (Y2H) [PMID 17145710, 17220478]; EIF2S3 (Y2H) [PMID 17145710, 17220478]; HNRNPU (Y2H) [PMID 17145710, 17220478]; KIF5B (Y2H) [PMID 17145710, 17220478]; DDX1 (Y2H) [PMID 17145710]; DARS1 (Y2H) [PMID 17145710]; HSPA5 (Y2H) [PMID 17145710, 17220478]; HSD17B4 (Y2H) [PMID 17145710]; ATP1A1 (Y2H) [PMID 17145710]; EEF2 (Y2H) [PMID 17145710, 17220478]; INTS6 (IP) [PMID 17220478]; HNRNPH1 (Y2H) [PMID 17145710, 17220478]; LDHA (Y2H) [PMID 17145710]; DDX5 (Y2H) [PMID 17145710, 17220478]; CDH1 (Y2H) [PMID 17145710]; MME (Y2H) [PMID 17145710]; TARS1 (Y2H) [PMID 17145710]; HSP90AA1 (Y2H) [PMID 17145710, 17220478]; CIP2A (IP) [PMID 17220478]
- Interacts with: TNFRSF1A (IP) [PMID 17220478]; TLE3 (Y2H) [PMID 17145710]; TWIST1 (IP) [PMID 17220478]; DLST (Y2H) [PMID 17145710, 17220478]; CANX (Y2H) [PMID 17145710]; PHYHIP (IP) [PMID 16169070]; EEF1G (Y2H) [PMID 17145710, 17220478]; S100B (IP) [PMID 16189514]; HSP90B3P (IP) [PMID 17220478]; SHMT2 (Y2H) [PMID 17145710]; COPB2 (Y2H) [PMID 17145710]; CTNNB1 (Y2H) [PMID 17145710]; PABPC1 (Y2H) [PMID 17145710, 17220478]; SEC23A (Y2H) [PMID 17145710]; NUCLEOLIN (Y2H) [PMID 17145710]; RUVBL2 (Y2H) [PMID 17145710, 17220478]; XRCC6 (Y2H) [PMID 17145710, 17220478]; HNRNPF (Y2H) [PMID 17145710, 17220478]; AP1M2 (Y2H) [PMID 17145710]; EIF3E (Y2H) [PMID 17145710]; CLTC (Y2H) [PMID 17145710, 17220478]